Pathway figure: Integrative multi‐omics approach for mechanism of humidifier disinfectant‐associated lung injury
Paper: Integrative multi‐omics approach for mechanism of humidifier disinfectant‐associated lung injury. Jeong‐Hyun Kim, et al. Clin Transl Med. 2021 Nov;11(11):e562. PMC8567041, F4
Possible Homo sapiens genes, matched automatically to the figure's text: MMP2, SMAD2, SMAD3, SERPINF1

Caption: A possible model for humidifier disinfectant‐associated lung injury (HDLI) and interactome network comparisons with idiopathic pulmonary fibrosis (IPF) and rats exposed to polyhexamethylene guanidine (PHMG). (A) PHMG‐containing humidifier disinfectant may induce cellular stress in immune cells, activating the TGF‐β/SMAD‐independent pathway in adults with HDLI and integrin signaling in children, respectively. However, pathways in children and adults may be partially cross‐linked, leading to activation of extracellular matrix (ECM)‐related genes, which induces fibrosis via ECM remodeling. In the case of TGF‐β/SMAD signaling in adults with HDLI, pre‐exposure to toxic materials in the environment in adults may have already promoted the activation of TGF‐β/SMAD signaling, a key pathway in lung fibrosis. If so, exposure to toxic PHMG may further stimulate the TGF‐β/SMAD pathway as previously demonstrated in a mouse model [Inhal Toxicol. 2020; 32: 419‐430]. By contrast, several potential pathways were predicted in children with HDLI (Table ). Increased expression of integrin, a potential activator of MMPs, is associated with lung fibrosis in young mice including in a bleomycin‐induced animal model [Transl Res. 2015; 166: 554‐567], suggesting that the integrin signaling pathway might be the most prominent pathway in children with HDLI. See additional online references. (B) Enriched pathways resulting from interactome network analysis of HDLI and IPF. All pathways were predicted from genes significantly interacting with differentially expressed genes (DEGs) related to HDLI or IPF. (C) Enriched pathways resulting from interactome network analysis of rats exposed to PHMG. Pathway analysis performed in humans with HDLI and IPF was carried out for genes significantly interacting with the DEGs in the lung tissues of rats exposed to PHMG
